Organism: Mus musculus
Source: CORUM 5.0

Subunits:
- Ccnd1
- Cdk4

Complex: Ccnd1-Cdk4 complex